tRNA-pseudouridine synthase I (truA, PA3114); also called hisT

Organism: Pseudomonas aeruginosa PAO1
Location: Cytoplasmic
General function: pyrimidine nucleotide metabolic process, cellular protein metabolic process, pseudouridine synthesis, RNA modification
Specific function: L-serine ammonia-lyase activity, RNA binding, pseudouridine synthase activity